EC 2.7.7.62: adenosylcobinamide-phosphate guanylyltransferase

Reaction catalysed:
- adenosylcob(III)inamide phosphate + GTP + H(+) = adenosylcob(III)inamide-GDP + diphosphate
Other names: adenosylcobinamide kinase/adenosylcobinamide-phosphate guanylyltransferase; AdoCbi kinase/AdoCbi-phosphate guanylyltransferase
Comments:
- In Salmonella typhimurium LT2, under anaerobic conditions, CobU (EC 2.7.7.62 and EC 2.7.1.156), CobT (EC 2.4.2.21), CobC (EC 3.1.3.73) and CobS (EC 2.7.8.26) catalyze reactions in the nucleotide loop assembly pathway, which convert adenosylcobinamide (AdoCbi) into adenosylcobalamin (AdoCbl).
- CobT and CobC are involved in 5,6-dimethylbenzimidazole activation whereby 5,6-dimethylbenzimidazole is converted to its riboside, alpha-ribazole.
- The second branch of the nuclotide loop assembly pathway is the cobinamide (Cbi) activation branch where AdoCbi or adenosylcobinamide-phosphate is converted to the activated intermediate AdoCbi-GDP by the bifunctional enzyme CobU.
- The final step in adenosylcobalamin biosynthesis is the condensation of AdoCbi-GDP with alpha-ribazole, which is catalyzed by CobS (EC 2.7.8.26), to yield adenosylcobalamin.
- CobU is a bifunctional enzyme that has both kinase (EC 2.7.1.156) and guanylyltransferase (EC 2.7.7.62) activities.
- However, both activities are not required at all times.
- The kinase activity has been proposed to function only when S.typhimurium is assimilating cobinamide whereas the guanylyltransferase activity is required for both assimilation of exogenous cobinamide and for de novo synthesis of adenosylcobalamin.
- The guanylyltransferase reaction is a two-stage reaction with formation of a CobU-GMP intermediate.
Class: Transferases (EC 2.-.-.-) > Transferring phosphorus-containing groups (EC 2.7.-.-) > Nucleotidyltransferases (EC 2.7.7.-)
Rhea reactions: adenosylcob(III)inamide phosphate + GTP + H(+) = adenosylcob(III)inamide-GDP + diphosphate (RHEA:22712)
Pathways recorded on its proteins:
- Cofactor biosynthesis; adenosylcobalamin biosynthesis; adenosylcobalamin from cob(II)yrinate a,c-diamide (10)
- Cofactor biosynthesis; adenosylcobalamin biosynthesis (1)

Swiss-Prot proteins (6 in 6 organisms):
- Escherichia coli (strain K12): cobU (P0AE76)
- Escherichia coli O157:H7: cobU (P0AE77)
- Methanocaldococcus jannaschii (strain ATCC 43067 / DSM 2661 / JAL-1 / JCM 10045 / NBRC 100440) (Methanococcus jannaschii): cobY (Q58517)
- Pseudomonas aeruginosa (strain ATCC 15692 / DSM 22644 / CIP 104116 / JCM 14847 / LMG 12228 / 1C / PRS 101 / PAO1): cobP (Q9I466)
- Salmonella typhimurium (strain LT2 / SGSC1412 / ATCC 700720): cobU (Q05599)
- Sinorhizobium sp: cobP (P29931)
